A compound

Properties:
- Formula: C29H37N3O6
- Exact mass: 523.2682
- Mol weight: 523.6206

Name of this compound: Calcimycin
KEGG compound C11309
Also called: Ionophore A23187

Cross-references:
- CAS: 52665-69-7
- PubChem: 13484
- ChEBI: 3305
- NIKKAJI: J22.635A
